loxl1 (ZFIN:ZDB-GENE-060503-693)
Organism: Danio rerio
Type: Gene Ontology causal activity model

Annotated activities:
- loxl1 acts causally upstream of or within notochord development [PMID 17543297]